F3: pathway-derived functional interactions
Reactome functional interaction network. Organism: Homo sapiens.

- F3 acts on [catalysis, same complex, shared input] F10.
- F3 acts on [catalysis] DLL4, F9, JAG1, NOTCH1.
- F3 is acted on by [expression control] CEBPB, CREB1, EGR1, EP300, HIF1A, HNF4A, JUN, JUND, NFIC, NFKB1, REL, RELA, SP3.
- F3 is functionally linked, without direction, to [same complex, shared input] F7, TFPI.